Candidate Homo sapiens genes, from OCR of the figure and alias matching: PLOD2, LOX, TNC, CXCL12, VCAM1, CXCR4, SRC, LGR5, CAT, HEY2, STAT3, SMAD1, EGFR, EGF, IL11, CSF1, S100A8, CXCL9, CXCL1, CSF1R, CXCR2, TAM

Caption: Many of the known traits that promote metastatic seeding involve gene products (red) that the cancer cells express to amplify their own responsiveness to vital stromal cues. The cues that activate these pathways include receptor tyrosine kinase (RTK) growth factor ligands (GF), chemokines like CXCL12, and Wnt, and Notch ligands. Examples amplifiers include cell adhesion receptors like the VCAM1-Ezrin complex that is engaged by tumor leukocyte integrins; the tyrosine kinase Src that amplifies PI3K-AKT activation by CXCR4 and IGF1R (not shown); the cancer cell- and myofibroblast-derived ECM components tenascin C (TNC) and periostin that enhance Wnt access to their receptors (periostin) or amplify signaling by the Wnt and Notch pathways (TNC); and, the collagen crosslinking enzymes LOX and PLOD2 that stiffen the ECM for integrin/focal adhesion kinase (FAK) mediated amplification of RTK signaling. Various cancer cell-derived cytokines (bottom, red) provide additional support by recruiting stromal cells that secrete activators of AKT, MAPK and STAT3 in incipient metastatic lesions. MetSC-derived BMP blockers like Coco protect self-renewal by inhibiting Smad1 signaling.
Paper: Metastatic Stem Cells: Sources, Niches, and Vital Pathways. Thordur Oskarsson, et al. Cell Stem Cell. ;14(3):306-321. PMC3998185, Figure 7
Pathway figure: Metastatic Stem Cells: Sources, Niches, and Vital Pathways
